Tricarboxylic acid cycle in Phenylobacterium zucineum (strain HLK1)

Class: Carbohydrate metabolism

Sub-pathway: succinate from succinyl-CoA (ligase route)
Step 1 of 1: Succinate--CoA ligase [ADP-forming] subunit beta, gene sucC (PHZ_c0158), UniProt B4RCH3, EC 6.2.1.5
  succinyl-CoA + ADP + phosphate => succinate + ATP + CoA [RHEA:17661]
  succinyl-CoA + GDP + phosphate => GTP + succinate + CoA [RHEA:22120]
  Cofactors: Mg(2+)
  Evidence for the pathway: by sequence model
